Microscopic polyangiitis
KEGG disease H01658
Category: Immune system disease

Microscopic polyangiitis (MPA) is an idiopathic autoimmune disease characterized by systemic vasculitis. MPA predominantly affects small-calibre blood vessels and is associated with the presence of antineutrophil cytoplasmic autoantibodies (ANCA). The association with ANCAs originally defined the group of ANCA-associated vasculitides, comprising granulomatosis with polyangitis (GPA, formerly known as Wegener granulomatosis), microscopic polyangiitis (MPA), and eosinophilic granulomatosis with polyangiitis (EGPA, formerly known as Churg-Strauss syndrome), which have different frequencies of ANCA-positivity. ANCA in MPA are predominantly directed against myeloperoxidase (MPO-ANCA) but may, in a minority of patients, be directed against proteinase 3 (PR3-ANCA). Not all patients, however, have ANCA. MPA is clinically characterized by small-vessel vasculitis primarily affecting the kidneys and the lungs but other organs may be involved as well. Renal involvement, which can be the only manifestation, is clinically apparent as rapidly progressive glomerulonephritis and histopathologically as pauci-immune necrotizing and crescentic glomerulonephritis. Diagnosis is mainly established by clinical manifestations, computed tomography (TC), ANCA antibody detection, and renal and pulmonary biopsy. The introduction of aggressive immunosuppressive treatment has substantially improved the prognosis. The standardized therapeutic regimen is based on cyclophosphamide and corticosteroids. Using this regimen, remission can be achieved in most of the patients. Rituximab may represent an important alternative to cyclophosphamide for patients who may not respond adequately to antimetabolite therapies.

Drugs:
  Rituximab

Classification:
  Human diseases in ICD-11 classification > 04 Diseases of the immune system > Nonorgan specific systemic autoimmune disorders > 4A44  Vasculitis

Cross-references:
  ICD-11: 4A44.A0
  MeSH: D055953

References:
  Greco A et al. Microscopic polyangiitis: Advances in diagnostic and therapeutic approaches. Autoimmun Rev 14:837-44 (2015) PMID:25992801 [description, drug]
  Kallenberg CG. The diagnosis and classification of microscopic polyangiitis. J Autoimmun 48-49:90-3 (2014) doi:10.1016/j.jaut.2014.01.023
